Organism: Homo sapiens

Subunits
Polycomb protein EED (EED, UniProt O75530). Polycomb group (PcG) protein. Component of the PRC2/EED-EZH2 complex, which methylates 'Lys-9' and 'Lys-27' of histone H3, leading to transcriptional repression of the affected target gene. Also recognizes 'Lys-26' trimethylated histone H1 with the effect of inhibiting PRC2 complex methyltransferase activity on nucleosomal histone H3 'Lys-27', whereas H3 'Lys-27' recognition has the opposite effect, enabling the propagation of this repressive mark. The PRC2/EED-EZH2 complex may also serve as a recruiting platform for DNA methyltransferases, thereby linking two epigenetic repression systems. Genes repressed by the PRC2/EED-EZH2 complex include HOXC8, HOXA9, MYT1 and CDKN2A.
Histone-lysine N-methyltransferase EZH2 (EZH2, UniProt Q15910), EC 2.1.1.43. Polycomb group (PcG) protein. Catalytic subunit of the PRC2/EED-EZH2 complex, which methylates 'Lys-9' (H3K9me) and 'Lys-27' (H3K27me) of histone H3, leading to transcriptional repression of the affected target gene. Able to mono-, di- and trimethylate 'Lys-27' of histone H3 to form H3K27me1, H3K27me2 and H3K27me3, respectively. Compared to EZH2-containing complexes, it is more abundant in embryonic stem cells and plays a major role in forming H3K27me3, which is required for embryonic stem cell identity and proper differentiation. The PRC2/EED-EZH2 complex may also serve as a recruiting platform for DNA methyltransferases, thereby linking two epigenetic repression systems. Genes repressed by the PRC2/EED-EZH2 complex include HOXC8, HOXA9, MYT1, CDKN2A and retinoic acid target genes. EZH2 can also methylate non-histone proteins such as the transcription factor GATA4.

Enzyme or complex: EED-EZH polycomb complex